Lipocalins
Organism: Homo sapiens
Source: HGNC, mainclass

Members (19):
- AMBP, APOD, APOM, C8G, LCN1, LCN10, LCN12, LCN15, LCN2, LCN6, LCN8, LCN9, OBP2A, OBP2B, ORM1, ORM2, PAEP, PTGDS, RBP4